Automatic matches of the figure's words to Homo sapiens gene names (unchecked): PARP9, AQP1, PPT1, SIM2, FES, USP18, MX2, CD36, ABCA1, SP110, C2, MAVS, ACOT2, AADAC, CTH, STAT2, SKI, RIPK3, PLAUR, REG1A, MACOM, CRY2, SORD

Caption: CR suppresses the immune system and preferentially activates epithelial cell DEG networks and discriminates the networks interconnection. IPA DB and network graphical tools were used to construct the immune system and epithelial cell-specific subsets DEGs and their encoded protein-protein interactions. 174 edges (protein interactions) were found among high significantly connected immune network interactions with several super hubs (e.g., Stat1 with 36 edges and Tlr4 with 19 edges). CR reduces the expression of a vast majority of the immune genes. CR modulates the expression of epithelium cells, activating metabolic genes, which had 58 edges within epithelial-specific proteins (e.g., Ppara pathway directly connected with 26 edges). A total of 34 edges were from immune to epithelium interactions (with a hub of Stat1, 7 edges), and 45 edges were from epithelium to immune interactions (with hub Ppara, 16 edges, mostly linked with the upregulated immune system proteins). The blue color node indicates downregulated proteins and the orange color node indicates upregulated proteins. Color intensity is based on the gene expression fold changes. Bold lines indicate a direct relationship. Dotted lines indicate an indirect relationship.
Paper: Immunity Depletion, Telomere Imbalance, and Cancer-Associated Metabolism Pathway Aberrations in Intestinal Mucosa upon Short-Term Caloric Restriction. Evan Maestri, et al. Cancers (Basel). 2021 Jul;13(13):3180. PMC8267928, F3
Pathway figure: Immunity Depletion, Telomere Imbalance, and Cancer-Associated Metabolism Pathway Aberrations in Intestinal Mucosa upon Short-Term Caloric Restriction
